Mt3-Hsp84-Ck complex
Mus musculus, CORUM

Cell line: brain
Purification: coimmunoprecipitation
Reference: PMID 17018872

Subunits (3):
- Ckb (creatine kinase, brain): Creatine kinase B-type
- Hsp90ab1 (heat shock protein 90 alpha (cytosolic), class B member 1): Heat shock protein HSP 90-beta 
- Mt3 (metallothionein 3): Metallothionein-3
